Caption: When Dll1-Notch is activated, NICD translocates to the nucleus and activates the transcription factor complex composed of CoA, MAML1, and CSL through the canonical pathway. In the process of extracellular matrix degradation, the non-canonical pathway mediated by NF-κB is activated. NICD, Notch intracellular domain; CoA, co-activators; MAML1: Mastermind-like 1; CSL: CBF1/Su(H)/Lag-1
Paper: The Blockade of Delta-Like Ligand 1 Inhibits Atherosclerotic Lesion Formation and Attenuates Plaque Vulnerability. Nasanbadrakh Orkhonselenge, et al. J Atheroscler Thromb. 2026 Jun 1;33(6). PMC13246286, SF61-Notch pathway
Pathway figure: When Dll1-Notch is activated, NICD translocates to the nucleus and activates the transcription factor complex composed of CoA, MAML1, and CSL through the canonical pathway
